MNXR119905: acyl-lipid (9+3)-(E)-desaturase

Reaction: a (9Z,12E)-hexadecadienoyl-containing glycerolipid (MNXM146712) + 2 an oxidized b-type cytochrome (MNXM726594) + 2 H2O (WATER) = a (9Z)-hexadecenoyl-containing glycerolipid (MNXM67519) + 2 a reduced b-type cytochrome (MNXM726611) + O2 (MNXM735438)
Not balanced or not checked.
Compounds:
- a (9Z,12E)-hexadecadienoyl-containing glycerolipid (MNXM146712; chebi:88262), C16H27O*, charge 0, SMILES [*]C(=O)CCCCCCC/C=C\C/C=C/CCC
- an oxidized b-type cytochrome (MNXM726594; metacycM:Cytochromes-B-Oxidized), C34H30FeN4O4*, charge -1, SMILES [*][Fe-]123N4C5=CC6=[N+]1C(=CC1=C(C=C)C(C)=C(C=C7C(C)=C(CCC(=O)[O-])C(=[N+]72)C=C4C(CCC(=O)[O-])=C5C)N13)C(C)=C6C=C
- H2O (WATER; mnx:WATER), H2O, charge 0, SMILES [H]O[H]
- a (9Z)-hexadecenoyl-containing glycerolipid (MNXM67519; chebi:88261), C16H29O*, charge 0, SMILES [*]C(=O)CCCCCCC/C=C\CCCCCC
- a reduced b-type cytochrome (MNXM726611; metacycM:Cytochromes-B-Reduced), C34H30FeN4O4*, charge -2, SMILES [*][Fe-2]123N4C5=CC6=[N+]1C(=CC1=C(C=C)C(C)=C(C=C7C(C)=C(CCC(=O)[O-])C(=[N+]72)C=C4C(CCC(=O)[O-])=C5C)N13)C(C)=C6C=C
- O2 (MNXM735438; chebi:15379), O2, charge 0, SMILES O=O
EC numbers: 1.14.19.34 (acyl-lipid (9+3)-(E)-desaturase)

The same reaction in each source database:
- MetaCyc RXN-16163: a [glycerolipid]-palmitoleate + dioxygen + 2 a ferrocytochrome b5 + 2 H+ => a [glycerolipid]-(9Z,12E)-hexadecadienoate + 2 H2O + 2 a ferricytochrome b5
